The Pore-forming PNC-27 Peptide of 32 aas from the p53 Tumor Suppressor Protein (PNC-27) Family (TC 1.C.110)
============================================================

Transporter Classification Database family. Class 1: Channels/Pores; subclass 1.C: Pore-Forming Toxins (Proteins and Peptides).

The 32 amino acid PNC-27 peptide (PPLSQETFSDLWKLLKKWKMRRNQFWVKVQRG) inserts into the membranes of tumor cells and selectively kills them, leaving normal cells unaffected. This peptide is from the Mdm-2 binding domain of the p53 protein which is selectively cytotoxic to cancer cells. The NMR structure is available (PDB# 1Q2F; 12QI-A). The p53 cellular tumor antigen, p53-TAD, is 393 aas in humans and of similar sizes in other animals (Sookraj et al. 2010). Anti-cancer tumor cell necrosis of epithelial ovarian cancer cell lines depends on high expression of the HDM-2 protein in their membranes (Thadi et al. 2020). The HDM-2 protein is highly expressed in the membranes of ovarian cancer cell lines and colocalizes with PNC-27. Thus, the association of PNC-27 with preferentially expressed membrane HDM-2 isoforms results in a model for the formation of transmembrane pores and epithelial ovarian cancer tumor cell necrosis (Thadi et al. 2020). P53 inhibition attenuates mitochondrial dysfunction and protects dopaminergic neurons from degeneration under conditions of neurodegenerative stress, and thus, p53 may be a potential target for neuroprotective therapy of poarkinson's disease (PD) (Wang et al. 2022).